# D-mannitol:NADP+ 2-oxidoreductase
KEGG reaction R00870

Equation:
Mannitol + NADP+ <=> D-Fructose + NADPH + H+

Compounds:
* NADPH (C00005, C21H30N7O17P3)
* NADP+ (C00006, C21H29N7O17P3)
* H+ (C00080, H)
* D-Fructose (C00095, C6H12O6)
* Mannitol (C00392, C6H14O6)

Substrate-product pairs:
* NADPH / NADP+ (RC00001)
* D-Fructose / Mannitol (RC00085)

Pathways:
* Fructose and mannose metabolism (map00051)
* Metabolic pathways (map01100)

Enzymes:
* mannitol 2-dehydrogenase (NADP+) (EC 1.1.1.138)

Orthologs:
* mannitol 2-dehydrogenase (NADP+) (LXR1, K28607)

Cross-references:
* RHEA: 16768
